FBXO7: pathway-derived functional interactions
Reactome functional interaction network. Organism: Homo sapiens.

- FBXO7 acts on [catalysis, same complex, shared input] UBE2A.
- FBXO7 acts on and is acted on by [catalysis, same complex, shared input] CCDC22, COMMD1, CUL1, DCUN1D3, RBX1, RPS27A, SKP1, UBA52, UBB, UBC.
- FBXO7 acts on and is acted on by [catalysis, shared input] BTRC, CCNF, DTX3L, FBXL12, FBXL13, FBXL14, FBXL15, FBXL16, FBXL18, FBXL19, FBXL20, FBXL21P, FBXL22, FBXL3, FBXL4, FBXL5, FBXL7, FBXL8, FBXO10, FBXO11, FBXO15, FBXO17, FBXO2, FBXO21, FBXO22, FBXO27, FBXO30, FBXO31, FBXO32, FBXO4, FBXO40, FBXO41, FBXO44, FBXO6, FBXO9, FBXW10, FBXW11, FBXW12, FBXW2, FBXW4, FBXW5, FBXW7, FBXW8, FBXW9, HECTD2, HERC5, HERC6, HUWE1, LMO7, LONRF1, MIB2, MYLIP, NEDD4L, RBBP6, RBCK1, RLIM, RNF114, RNF115, RNF144B, RNF19A, RNF19B, RNF213, RNF217, SIAH1, SIAH2, SKP2, SMURF2, SPSB1, TRIM21, TRIM36, TRIM69, TRIP12, UBR2, UNKL, WSB1, ZNRF1, ZNRF2.
- FBXO7 is acted on by [catalysis, inhibition, same complex, shared input] DCUN1D1, NEDD8, UBE2M.
- FBXO7 is acted on by [catalysis] COPS2, COPS3, COPS4, COPS5, COPS6, COPS7A, COPS7B, COPS8, GPS1.
- FBXO7 is functionally linked, without direction, to [same complex, shared input] CAND1.